Pathway: 1,4-dihydroxy-2-naphthoate biosynthesis
Organism: Bacillus anthracis (strain A0248)

Class: Quinol/quinone metabolism

Sub-pathway: 1,4-dihydroxy-2-naphthoate from chorismate
Step 5 of 7: 2-succinylbenzoate--CoA ligase, gene menE (BAA_5120), UniProt C3PCK3, EC 6.2.1.26
  2-succinylbenzoate + ATP + CoA = 2-succinylbenzoyl-CoA + AMP + diphosphate [RHEA:17009]
  Function: Converts 2-succinylbenzoate (OSB) to 2-succinylbenzoyl-CoA (OSB-CoA).
  Evidence for the pathway: by sequence model
